Regulon: ManR1 regulon
Organism: Shewanella sp MR-7
Source: RegPrecise 3
Regulator type: Transcription factor
Regulation mode: repressor
Size: 6 genes in 2 operons
Method: comparative genomics reconstruction; positions are relative to the first gene's start codon
Biological process: Mannose utilization; Mannosides utilization
Effector: Mannose
Regulator family: LacI
Regulator locus tag: Shewmr7_3383
Regulog: ManR1 - Shewanellaceae

Regulated operons:
- manR1. Site: TTTTTGGAACGTTCCAATTT at -103 (score 6.7). Genes: manR1 (Shewmr7_3383): Transcriptional regulator of mannoside utilization, LacI family.
- mnnA1-mnnA2-manP1-manK-manI. Site: AAATTGGAACGTTCCAAAAA at -76 (score 6.7). Genes: mnnA1 (Shewmr7_3384): Alpha-1,2-mannosidase; mnnA2 (Shewmr7_3385): Alpha-1,2-mannosidase; manP1 (Shewmr7_3386): Predicted mannose transporter, GGP family; manK (Shewmr7_3387): Fructokinase in mannoside utilization gene cluster (EC 2.7.1.4); manI (Shewmr7_3388): D-mannose isomerase (EC 5.3.1.7).
